Text mining of the figure suggests these Homo sapiens genes: RHO, DIAPH2, PDE10A, EIF4EBP1, IGF1R, HDAC4, PLD6

Caption: Top genes identified by IPA (in red or green blocks with bold black frame) are depicted in the context of canonical pathways. Red: pro-hypertrophic genes AND upregulated under dexamethasone/doxorubicin combination by rs28714259 major (G) allele. Green: anti-hypertrophic genes AND down-regulated under dexamethasone/doxorubicin combination by rs28714259 major (G) allele. Small arrows placed on the right side of identified genes represent the effect of rs28714259 risk (A) allele, which consistently opposes the effect of major (G) allele. Only top genes (P-value <= 2.81 × 10−3) in the cardiac hypertrophy signaling pathway identified by Ingenuity Pathway Analysis are shown for simplicity. A complete list of the 31 genes identified is included in Supplementary Table .
Paper: A non-coding GWAS variant impacts anthracycline-induced cardiotoxic phenotypes in human iPSC-derived cardiomyocytes. Xi Wu, et al. Nat Commun. 2022;13:7171. PMC9684507, F6
Pathway figure: rs28714259 risk (A) allele dysregulates genes following dexamethasone/doxorubicin combination treatment and contributes to an attenuated hypertrophy signaling
